Ortholog: uncharacterized protein
KEGG ortholog K09167

[Functional classification]
KEGG Orthology (KO) > Not Included in Pathway or Brite > Poorly characterized > Function unknown

[Genes in model organisms]
Bacillus subtilis subsp. subtilis 168: ydbS
Mycobacterium tuberculosis H37Rv: Rv1227c

[Cross-references]
COG: COG3402
